Organism: Homo sapiens
Source: Vesiclepedia, tissue

Members (13):
- ACTB, CD63, CD86, CD9, GAPDH, HLA-DRA, HLA-E, HSPA4, ICAM1, NRG1, PHF12, PRPF31, ZNF749

Category: Bronchoalveolar lavage fluid